The HelioRhodopsin (HelioR) Family (TC 3.E.3)

Transporter Classification Database family. Class 3: Primary Active Transporters; subclass 3.E: Light absorption-driven transporters. Superfamily: Transporter-Opsin-G protein-coupled receptor (TOG) Superfamily. 10 transport systems.

3.E.3.1.1  Heliorhodopsin 48C12, HeR48C12, of 255 aas and 7 TMSs. See family discussion, paragraphs 1 and 2, for properties of the protein (Pushkarev et al. 2018).
  Example: HeR48C12 of an uncultured actinobacterium
  Protein: AVZ43932 - AVZ43932.1 heliorhodopsin - uncultured actinobacterium - 7 TMS

3.E.3.1.2  Uncharacterized heliorhodopsin of 255 aas and 7 TMSs.
  Example: HilioRho of Actinobacterium SCGC AAA027-L06
  Protein: J9HLW2 - Uncharacterized protein - actinobacterium SCGC AAA027-L06 - 6 TMS

3.E.3.1.3  Uncharacterized heliorhodopsin of 224 aas and 7 TMSs.
  Example: HelioRhodopsin of Frondihabitans sp. Leaf304
  Protein: WP_055964131.1 - hypothetical protein - Frondihabitans sp. Leaf304 - 7 TMS

3.E.3.1.4  Uncharacterized heliorhodopsin of 332 aas and 7 TMSs.
  Example: HelioRho of Emiliania huxleyi virus 202
  Protein: AET42597.1 - hypothetical protein EXVG_00248 - Emiliania huxleyi virus 202 - 6 TMS

3.E.3.1.5  HelioRhodopsin homologue of 420 aas and 7 TMSs.
  Example: HelioRho of Micromonas commoda
  Protein: XP_002509300.1 - predicted protein - Micromonas commoda - 7 TMS

3.E.3.1.6  Uncharacterized Heliorhodopsin homologue of 262 aas and 7 TMSs.
  Example: HelioRho of Microcella alkaliphila
  Protein: WP_096421757.1 - hypothetical protein - Microcella alkaliphila - 7 TMS

3.E.3.1.7  Uncharacterized protein of 264 aas and 7 TMSs.
  Example: UP of Theionarchaea archaeon DG-70-1
  Protein: KYK29909.1 - hypothetical protein AYK19_19015 - Theionarchaea archaeon DG-70-1 - 7 TMS

3.E.3.1.8  Heliorhodopsin homologue of 271 aas and 7 TMSs.
  Example: HeR of Emiliania huxleyi virus PS401
  Protein: AET73409.1 - hypothetical protein EMVG_00123 - Emiliania huxleyi virus PS401 - 6 TMS

3.E.3.1.9  Heliorhodopsin homologue of 315 aas and 7 TMSs.
  Example: HeR of Chrysochromulina sp. CCMP291
  Protein: KOO28456.1 - membrane protein - Chrysochromulina sp. CCMP291 - 6 TMS

3.E.3.1.10  HelioRhodopsin homologue of 245 aas and 7 TMSs.
  Example: HeR of Yonghaparkia sp. Root332
  Protein: WP_055898914.1 - hypothetical protein - Yonghaparkia sp. Root332 - 7 TMS